Reaction catalysed:
- Hydrolysis of terminal non-reducing N-acetyl-D-hexosamine residues in N-acetyl-beta-D-hexosaminides
Pathways recorded on its proteins:
- Cell wall biogenesis; peptidoglycan recycling (119)
- Glycan degradation; chitin degradation (7)
- Glycan degradation (1)

Swiss-Prot proteins (170 in 151 organisms):
- Actinobacillus pleuropneumoniae serotype 3 (strain JL03): nagZ (B0BQ51)
- Actinobacillus pleuropneumoniae serotype 5b (strain L20): nagZ (A3N1B7)
- Actinobacillus pleuropneumoniae serotype 7 (strain AP76): nagZ (B3GXZ7)
- Actinobacillus succinogenes (strain ATCC 55618 / DSM 22257 / CCUG 43843 / 130Z): nagZ (A6VKU4)
- Akkermansia muciniphila (strain ATCC BAA-835 / DSM 22959 / JCM 33894 / BCRC 81048 / CCUG 64013 / CIP 107961 / Muc): Amuc_0868 (B2UQG6), Amuc_2018 (B2UP57), Amuc_2136 (B2UPR7)
- Alkalilimnicola ehrlichii (strain ATCC BAA-1101 / DSM 17681 / MLHE-1): nagZ (Q0A911)
- Arabidopsis thaliana (Mouse-ear cress): HEXO1 (A7WM73), HEXO2 (Q9SYK0), HEXO3 (Q8L7S6)
- Aromatoleum aromaticum (strain DSM 19018 / LMG 30748 / EbN1) (Azoarcus sp. (strain EbN1)): nagZ (Q5P081)
- Aspergillus nidulans (Emericella nidulans): nagA (Q9HGI3)
- Aspergillus oryzae (Yellow koji mold): nagA (Q8J2T0)
- Bacillus subtilis (strain 168): nagZ (P40406)
- Bombyx mori (Silk moth): P49010
- Bordetella avium (strain 197N): nagZ (Q2KXM7)
- Bordetella bronchiseptica (strain ATCC BAA-588 / NCTC 13252 / RB50) (Alcaligenes bronchisepticus): nagZ (Q7WH65)
- Bordetella parapertussis (strain 12822 / ATCC BAA-587 / NCTC 13253): nagZ (Q7W9J5)
- Bordetella pertussis (strain Tohama I / ATCC BAA-589 / NCTC 13251): nagZ (Q7VWV8)
- Bos taurus (Bovine): HEXA (Q0V8R6), HEXD (A6QNR0)
- Caenorhabditis briggsae: hex-1 (Q619W7)
- Caenorhabditis elegans: hex-1 (Q22492)
- Candida albicans (Yeast): HEX1 (P43077)
- Cellulomonas fimi: hex20 (Q7WUL4), nag3 (Q7WUL3)
- Chromobacterium violaceum (strain ATCC 12472 / DSM 30191 / JCM 1249 / CCUG 213 / NBRC 12614 / NCIMB 9131 / NCTC 9757 / MK): nagZ (Q7NWB7)
- Coccidioides posadasii (strain RMSCC 757 / Silveira) (Valley fever fungus): HEX1 (E9DFH0)
- Cronobacter sakazakii (strain ATCC BAA-894) (Enterobacter sakazakii): nagZ (A7MFT1)
- Dictyostelium discoideum (Social amoeba): hexa1 (P13723), hexa2 (Q54SC9), hexb1 (Q54K55), hexb2 (Q54K56)
- Drosophila melanogaster (Fruit fly): fdl (Q8WSF3)
- Edwardsiella ictaluri (strain 93-146): nagZ (C5BFM6)
- Entamoeba histolytica (strain ATCC 30459 / HM-1:IMSS / ABRM): HEXA (P49009), HEXB (Q86M34)
- Erwinia tasmaniensis (strain DSM 17950 / CFBP 7177 / CIP 109463 / NCPPB 4357 / Et1/99): nagZ (B2VDM3)
- Escherichia coli (strain 55989 / EAEC): nagZ (B7LG40)
- Escherichia coli (strain ATCC 8739 / DSM 1576 / NBRC 3972 / NCIMB 8545 / WDCM 00012 / Crooks): nagZ (B1IUF8)
- Escherichia coli (strain K12 / DH10B): nagZ (B1XA17)
- Escherichia coli (strain K12 / MC4100 / BW2952): nagZ (C4ZS47)
- Escherichia coli (strain K12): nagZ (P75949)
- Escherichia coli (strain SE11): nagZ (B6I9I5)
- Escherichia coli (strain SMS-3-5 / SECEC): nagZ (B1LI37)
- Escherichia coli (strain UTI89 / UPEC): nagZ (Q1RD47)
- Escherichia coli O127:H6 (strain E2348/69 / EPEC): nagZ (B7UPC3)
- Escherichia coli O139:H28 (strain E24377A / ETEC): nagZ (A7ZKL1)
- Escherichia coli O157:H7: nagZ (P58067)
- Escherichia coli O157:H7 (strain EC4115 / EHEC): nagZ (B5YVX6)
- Escherichia coli O17:K52:H18 (strain UMN026 / ExPEC): nagZ (B7NAY5)
- Escherichia coli O1:K1 / APEC: nagZ (A1AA01)
- Escherichia coli O45:K1 (strain S88 / ExPEC): nagZ (B7MJ94)
- Escherichia coli O6:H1 (strain CFT073 / ATCC 700928 / UPEC): nagZ (Q8FIN2)
- Escherichia coli O7:K1 (strain IAI39 / ExPEC): nagZ (B7NKH2)
- Escherichia coli O8 (strain IAI1): nagZ (B7LX41)
- Escherichia coli O81 (strain ED1a): nagZ (B7MTN7)
- Escherichia coli O9:H4 (strain HS): nagZ (A7ZZ65)
- Escherichia fergusonii (strain ATCC 35469 / DSM 13698 / CCUG 18766 / IAM 14443 / JCM 21226 / LMG 7866 / NBRC 102419 / NCTC 12128 / CDC 0568-73): nagZ (B7LT32)
- Felis catus (Cat) (Felis silvestris catus): HEXB (P49614)
- Glaesserella parasuis serovar 5 (strain SH0165) (Haemophilus parasuis): nagZ (B8F5N0)
- Haemophilus ducreyi (strain 35000HP / ATCC 700724): nagZ (Q7VNI8)
- Haemophilus influenzae (strain 86-028NP): nagZ (Q4QLU8)
- Haemophilus influenzae (strain ATCC 51907 / DSM 11121 / KW20 / Rd): nagZ (P44955)
- Haemophilus influenzae (strain PittEE): nagZ (A5UDA9)
- Histophilus somni (strain 129Pt) (Haemophilus somnus): nagZ (Q0I414)
- Histophilus somni (strain 2336) (Haemophilus somnus): nagZ (B0UTC6)
- Homo sapiens (Human): HEXA (P06865), HEXB (P07686), HEXD (Q8WVB3)
- Hydrogenovibrio crunogenus (strain DSM 25203 / XCL-2) (Thiomicrospira crunogena): nagZ (Q31G32)
- Idiomarina loihiensis (strain ATCC BAA-735 / DSM 15497 / L2-TR): nagZ (Q5QUZ5)
- Klebsiella variicola (strain 342) (Klebsiella pneumoniae): nagZ (B5XXG4)
- Lupinus albus (White lupine) (Lupinus termis): B3EWR5
- Mannheimia succiniciproducens (strain KCTC 0769BP / MBEL55E): nagZ (Q65VK7)
- Margaritifera margaritifera (Freshwater pearl mussel): H2A0L6
- Methylobacillus flagellatus (strain ATCC 51484 / DSM 6875 / VKM B-1610 / KT): nagZ (Q1H075)
- Methylococcus capsulatus (strain ATCC 33009 / NCIMB 11132 / Bath): nagZ (Q606N2)
- Mus musculus (Mouse): Chil3 (O35744), Hexa (P29416), Hexb (P20060), Hexd (Q3U4H6)
- Mycobacterium bovis (strain BCG / Pasteur 1173P2): lpqI (A0A0H3M1P5)
- Mycobacterium tuberculosis (strain ATCC 25618 / H37Rv): lpqI (L7N6B0)
- Neisseria gonorrhoeae (strain ATCC 700825 / FA 1090): nagZ (Q5FA94)
- Neisseria gonorrhoeae (strain NCCP11945): nagZ (B4RQ67)
- Neisseria meningitidis serogroup A / serotype 4A (strain DSM 15465 / Z2491): nagZ (Q9JVT3)
- Neisseria meningitidis serogroup B (strain ATCC BAA-335 / MC58): nagZ (Q9K0Q4)
- Neisseria meningitidis serogroup C (strain 053442): nagZ (A9M1Z4)
- Neisseria meningitidis serogroup C / serotype 2a (strain ATCC 700532 / DSM 15464 / FAM18): nagZ (A1KSD9)
- Nitrosococcus oceani (strain ATCC 19707 / BCRC 17464 / JCM 30415 / NCIMB 11848 / C-107): nagZ (Q3J953)
- Nitrosomonas europaea (strain ATCC 19718 / CIP 103999 / KCTC 2705 / NBRC 14298): nagZ (Q82SJ8)
- Nitrosomonas eutropha (strain DSM 101675 / C91 / Nm57): nagZ (Q0AF74)
- Nitrosospira multiformis (strain ATCC 25196 / NCIMB 11849 / C 71): nagZ (Q2Y863)
- Ostrinia furnacalis (Asian corn borer): Q06GJ0
- Palythoa caribaeorum (White encrusting zoanthid coral): P85512
- Pasteurella multocida (strain Pm70): nagZ (Q9CPH0)
- Pectobacterium atrosepticum (strain SCRI 1043 / ATCC BAA-672) (Erwinia carotovora subsp. atroseptica): nagZ (Q6D674)
- Pectobacterium carotovorum subsp. carotovorum (strain PC1): nagZ (C6DKR8)
- Photobacterium profundum (strain SS9): nagZ (Q6LJ30)
- Photorhabdus laumondii subsp. laumondii (strain DSM 15139 / CIP 105565 / TT01) (Photorhabdus luminescens subsp. laumondii): nagZ (Q7N397)
- Pinctada maxima (Silver-lipped pearl oyster) (White-lipped pearl oyster): P86956
- Pongo abelii (Sumatran orangutan) (Pongo pygmaeus abelii): HEXA (Q5RC84)
- Porphyromonas gingivalis (strain ATCC BAA-308 / W83): nahA (P49008)
- Proteus mirabilis (strain HI4320): nagZ (B4EVE7)
- Pseudoalteromonas piscicida: cht60 (P48823), nag096 (P49007)
- Pseudomonas aeruginosa (strain ATCC 15692 / DSM 22644 / CIP 104116 / JCM 14847 / LMG 12228 / 1C / PRS 101 / PAO1): nagZ (Q9HZK0)
- Pseudomonas aeruginosa (strain LESB58): nagZ (B7UYS5)
- Pseudomonas aeruginosa (strain UCBPP-PA14): nagZ (Q02PG9)
- Psychromonas ingrahamii (strain DSM 17664 / CCUG 51855 / 37): nagZ (A1SW90)
- Rattus norvegicus (Rat): Hexa (Q641X3), Hexb (Q6AXR4)
- Salmonella agona (strain SL483): nagZ (B5F8E5)
- Salmonella choleraesuis (strain SC-B67): nagZ (Q57QE6)
- Salmonella dublin (strain CT_02021853): nagZ (B5FK98)
- Salmonella enteritidis PT4 (strain P125109): nagZ (B5QXC7)
- Salmonella gallinarum (strain 287/91 / NCTC 13346): nagZ (B5RB93)
- Salmonella heidelberg (strain SL476): nagZ (B4TFI4)
- Salmonella newport (strain SL254): nagZ (B4T3P6)
- Salmonella paratyphi A (strain ATCC 9150 / SARB42): nagZ (Q5PGT0)
- Salmonella paratyphi B (strain ATCC BAA-1250 / SPB7): nagZ (A9N5J6)
- Salmonella schwarzengrund (strain CVM19633): nagZ (B4TTH9)
- Salmonella typhi: nagZ (Q8Z7I6)
- Salmonella typhimurium (strain LT2 / SGSC1412 / ATCC 700720): nagZ (Q8ZQ06)
- Serratia marcescens: chb (Q54468)
- Shewanella frigidimarina (strain NCIMB 400): nagZ (Q080R9)
- Shewanella oneidensis (strain ATCC 700550 / JCM 31522 / CIP 106686 / LMG 19005 / NCIMB 14063 / MR-1): nagZ (Q8EEW2)
- Shewanella sp. (strain ANA-3): nagZ (A0KXK3)
- Shewanella sp. (strain MR-4): nagZ (Q0HJG7)
- Shewanella sp. (strain MR-7): nagZ (Q0HVQ8)
- Shigella boydii serotype 18 (strain CDC 3083-94 / BS512): nagZ (B2U513)
- Shigella boydii serotype 4 (strain Sb227): nagZ (Q31ZG4)
- Shigella dysenteriae serotype 1 (strain Sd197): nagZ (Q32EW7)
- Shigella flexneri: nagZ (Q7UCW4)
- Shigella sonnei (strain Ss046): nagZ (Q3Z310)
- Stenotrophomonas maltophilia (strain K279a): nagZ (B2FPW9)
- Stenotrophomonas maltophilia (strain R551-3): nagZ (B4SRK3)
- Streptococcus pneumoniae serotype 4 (strain ATCC BAA-334 / TIGR4): strH (P49610)
- Sus scrofa (Pig): HEXB (Q29548)
- Thioalkalivibrio sulfidiphilus (strain HL-EbGR7): nagZ (B8GSD2)
- Thiobacillus denitrificans (strain ATCC 25259 / T1): nagZ (Q3SKU2)
- Tolumonas auensis (strain DSM 9187 / NBRC 110442 / TA 4): nagZ (C4LEY6)
- Trichophyton mentagrophytes (strain ATCC MYA-4681 / CBS 112371) (Arthroderma benhamiae): ARB_07893 (D4AUH6), ARB_01353 (D4AYT4)
- Vibrio cholerae serotype O1 (strain ATCC 39315 / El Tor Inaba N16961): nagZ (Q9KU37)
- Vibrio cholerae serotype O1 (strain ATCC 39541 / Classical Ogawa 395 / O395): nagZ (A5F8Y1)
- Vibrio cholerae serotype O1 (strain M66-2): nagZ (C3LSU7)
- Vibrio furnissii: exoI (P96155), nagZ (P96157)
- Vibrio harveyi (Beneckea harveyi): chb (P13670)
- Vibrio vulnificus: hex (Q04786)
- Xanthomonas campestris pv. campestris (strain 8004): nagZ (Q4USG7)
- Xanthomonas campestris pv. campestris (strain ATCC 33913 / DSM 3586 / NCPPB 528 / LMG 568 / P 25): nagZ (Q8PB42)
- Xanthomonas campestris pv. campestris (strain B100): nagZ (B0RX17)
- Xanthomonas citri pv. citri (strain 306): nagZ (Q8PMU1)
- Xanthomonas euvesicatoria pv. vesicatoria (strain 85-10) (Xanthomonas campestris pv. vesicatoria): nagZ (Q3BVU6)
- Xanthomonas oryzae pv. oryzae (strain KACC10331 / KXO85): nagZ (Q5H1Q0)
- Xanthomonas oryzae pv. oryzae (strain MAFF 311018): nagZ (Q2P4L0)
- Xylella fastidiosa (strain 9a5c): nagZ (Q9PAZ0)
- Xylella fastidiosa (strain M12): nagZ (B0U3L0)
- Xylella fastidiosa (strain M23): nagZ (B2I6G9)
- Xylella fastidiosa (strain Temecula1 / ATCC 700964): nagZ (Q87BR5)
- Yersinia enterocolitica serotype O:8 / biotype 1B (strain NCTC 13174 / 8081): nagZ (A1JME4)
- Yersinia pestis: nagZ (Q8ZFS3)
- Yersinia pseudotuberculosis serotype I (strain IP32953): nagZ (Q669N5)
- Yersinia pseudotuberculosis serotype IB (strain PB1/+): nagZ (B2K731)
- Yersinia pseudotuberculosis serotype O:1b (strain IP 31758): nagZ (A7FH41)
- Yersinia pseudotuberculosis serotype O:3 (strain YPIII): nagZ (B1JI47)

This is EC 3.2.1.52, beta-N-acetylhexosaminidase.
Other names: beta-hexosaminidase; hexosaminidase; N-acetyl-beta-glucosaminidase
Class: Hydrolases (EC 3.-.-.-) > Glycosylases (EC 3.2.-.-) > Glycosidases, i.e. enzymes hydrolyzing O- and S-glycosyl compounds (EC 3.2.1.-)
Comments:
- Acts on N-acetylglucosides and N-acetylgalactosides.
- Formerly EC 3.2.1.29 and EC 3.2.1.30.
